Upf3b (MGI:MGI:1915384)
Organism: Mus musculus
Type: Gene Ontology causal activity model

Annotated activities:
- Upf3b has mRNA binding [sequence orthology: GO_REF:0000008]
Other statements:
- Upf3b (located in nucleus) [sequence orthology: GO_REF:0000008]